1-Methyl-3-isobutylxanthine (part 14 of 34)
Homo sapiens, Comparative Toxicogenomics Database, MeSH D015056

- [INS protein co-treated with Dexamethasone co-treated with 1-Methyl-3-isobutylxanthine co-treated with Indomethacin co-treated with bisphenol F] results in decreased expression of HTT mRNA (PMID 28628672)
- [INS protein co-treated with Dexamethasone co-treated with 1-Methyl-3-isobutylxanthine co-treated with Indomethacin co-treated with bisphenol F] results in decreased expression of HUWE1 mRNA (PMID 28628672)
- [INS protein co-treated with Dexamethasone co-treated with 1-Methyl-3-isobutylxanthine co-treated with Indomethacin co-treated with bisphenol S] results in decreased expression of HUWE1 mRNA (PMID 28628672)
- [INS protein co-treated with Dexamethasone co-treated with 1-Methyl-3-isobutylxanthine co-treated with Indomethacin co-treated with bisphenol A] results in decreased expression of HYCC1 mRNA (PMID 28628672)
- [INS protein co-treated with Dexamethasone co-treated with 1-Methyl-3-isobutylxanthine co-treated with Indomethacin co-treated with bisphenol S] results in decreased expression of HYCC2 mRNA (PMID 28628672)
- [INS protein co-treated with Dexamethasone co-treated with 1-Methyl-3-isobutylxanthine co-treated with Indomethacin co-treated with bisphenol F] results in increased expression of HYLS1 mRNA (PMID 28628672)
- [INS protein co-treated with Dexamethasone co-treated with 1-Methyl-3-isobutylxanthine co-treated with Indomethacin co-treated with bisphenol F] affects the expression of HYPK mRNA (PMID 28628672)
- [INS protein co-treated with Dexamethasone co-treated with 1-Methyl-3-isobutylxanthine co-treated with Indomethacin co-treated with bisphenol F] results in decreased expression of IARS2 mRNA (PMID 28628672)
- [INS protein co-treated with Dexamethasone co-treated with 1-Methyl-3-isobutylxanthine co-treated with Indomethacin co-treated with bisphenol F] results in decreased expression of ICA1 mRNA (PMID 28628672)
- [INS protein co-treated with Dexamethasone co-treated with 1-Methyl-3-isobutylxanthine co-treated with Indomethacin] results in decreased expression of ICAM1 mRNA (PMID 28628672)
- [INS protein co-treated with Dexamethasone co-treated with 1-Methyl-3-isobutylxanthine co-treated with Indomethacin co-treated with bisphenol A] results in increased expression of ICOSLG mRNA (PMID 28628672)
- [INS protein co-treated with Dexamethasone co-treated with 1-Methyl-3-isobutylxanthine co-treated with Indomethacin co-treated with bisphenol F] results in increased expression of ID1 mRNA (PMID 28628672)
- [INS protein co-treated with Dexamethasone co-treated with 1-Methyl-3-isobutylxanthine co-treated with Indomethacin co-treated with bisphenol S] results in decreased expression of ID1 mRNA (PMID 28628672)
- [INS protein co-treated with Dexamethasone co-treated with 1-Methyl-3-isobutylxanthine co-treated with Indomethacin co-treated with bisphenol S] results in increased expression of ID2 mRNA (PMID 28628672)
- [INS protein co-treated with Dexamethasone co-treated with 1-Methyl-3-isobutylxanthine co-treated with Indomethacin] results in decreased expression of IER3 mRNA (PMID 28628672)
- [INS protein co-treated with Dexamethasone co-treated with 1-Methyl-3-isobutylxanthine co-treated with Indomethacin] results in decreased expression of IFI27 mRNA (PMID 28628672)
- [INS protein co-treated with Dexamethasone co-treated with 1-Methyl-3-isobutylxanthine co-treated with Indomethacin co-treated with bisphenol F] results in increased expression of IFI30 mRNA (PMID 28628672)
- [INS protein co-treated with Dexamethasone co-treated with 1-Methyl-3-isobutylxanthine co-treated with Indomethacin] results in decreased expression of IFI30 mRNA (PMID 28628672)
- [INS protein co-treated with Dexamethasone co-treated with 1-Methyl-3-isobutylxanthine co-treated with Indomethacin] results in decreased expression of IFIT2 mRNA (PMID 28628672)
- [INS protein co-treated with Dexamethasone co-treated with 1-Methyl-3-isobutylxanthine co-treated with Indomethacin co-treated with bisphenol F] results in increased expression of IFITM1 mRNA (PMID 28628672)
- [INS protein co-treated with Dexamethasone co-treated with 1-Methyl-3-isobutylxanthine co-treated with Indomethacin co-treated with bisphenol S] affects the expression of IFITM1 mRNA (PMID 28628672)
- [INS protein co-treated with Dexamethasone co-treated with 1-Methyl-3-isobutylxanthine co-treated with Indomethacin co-treated with bisphenol A] results in increased expression of IFITM2 mRNA (PMID 28628672)
- [INS protein co-treated with Dexamethasone co-treated with 1-Methyl-3-isobutylxanthine co-treated with Indomethacin co-treated with bisphenol F] results in increased expression of IFITM2 mRNA (PMID 28628672)
- [INS protein co-treated with Dexamethasone co-treated with 1-Methyl-3-isobutylxanthine co-treated with Indomethacin co-treated with bisphenol S] results in increased expression of IFITM2 mRNA (PMID 28628672)
- [INS protein co-treated with Dexamethasone co-treated with 1-Methyl-3-isobutylxanthine co-treated with Indomethacin co-treated with bisphenol A] results in increased expression of IFITM3 mRNA (PMID 28628672)
- [INS protein co-treated with Dexamethasone co-treated with 1-Methyl-3-isobutylxanthine co-treated with Indomethacin co-treated with bisphenol F] results in increased expression of IFITM3 mRNA (PMID 28628672)
- [INS protein co-treated with Dexamethasone co-treated with 1-Methyl-3-isobutylxanthine co-treated with Indomethacin co-treated with bisphenol F] results in increased expression of IFITM4P mRNA (PMID 28628672)
- [INS protein co-treated with Dexamethasone co-treated with 1-Methyl-3-isobutylxanthine co-treated with Indomethacin co-treated with bisphenol S] results in increased expression of IFITM4P mRNA (PMID 28628672)
- IFNG protein inhibits the reaction [[INS protein co-treated with 1-Methyl-3-isobutylxanthine co-treated with Dexamethasone co-treated with Rosiglitazone co-treated with bisphenol AF] results in increased expression of UCP1 mRNA] (PMID 31596606)
- IFNG protein promotes the reaction [bisphenol AF inhibits the reaction [[INS protein co-treated with 1-Methyl-3-isobutylxanthine co-treated with Dexamethasone co-treated with Rosiglitazone] results in decreased expression of IRF1 mRNA]] (PMID 31596606)
- IFNG protein promotes the reaction [[INS protein co-treated with 1-Methyl-3-isobutylxanthine co-treated with Dexamethasone co-treated with Rosiglitazone co-treated with bisphenol AF] results in increased expression of STAT1 mRNA] (PMID 31596606)
- IFNG protein promotes the reaction [[INS protein co-treated with 1-Methyl-3-isobutylxanthine co-treated with Dexamethasone co-treated with Rosiglitazone] results in increased expression of STAT1 protein] (PMID 31596606)
- [INS protein co-treated with Dexamethasone co-treated with 1-Methyl-3-isobutylxanthine co-treated with Indomethacin co-treated with bisphenol A] results in increased expression of IFT20 mRNA (PMID 28628672)
- [INS protein co-treated with Dexamethasone co-treated with 1-Methyl-3-isobutylxanthine co-treated with Indomethacin co-treated with bisphenol F] results in decreased expression of IFT46 mRNA (PMID 28628672)
- [INS protein co-treated with Dexamethasone co-treated with 1-Methyl-3-isobutylxanthine co-treated with Indomethacin co-treated with bisphenol A] results in increased expression of IFT70B mRNA (PMID 28628672)
- [INS protein co-treated with Dexamethasone co-treated with 1-Methyl-3-isobutylxanthine co-treated with Indomethacin co-treated with bisphenol A] results in increased expression of IFT74 mRNA (PMID 28628672)
- [INS protein co-treated with Dexamethasone co-treated with 1-Methyl-3-isobutylxanthine co-treated with Indomethacin co-treated with bisphenol F] results in increased expression of IFT74 mRNA (PMID 28628672)
- [INS protein co-treated with Dexamethasone co-treated with 1-Methyl-3-isobutylxanthine co-treated with Indomethacin] results in increased expression of IGF1 mRNA (PMID 28628672)
- [INS protein co-treated with Dexamethasone co-treated with 1-Methyl-3-isobutylxanthine co-treated with Indomethacin co-treated with bisphenol A] results in increased expression of IGF2 mRNA (PMID 28628672)
- [INS protein co-treated with Dexamethasone co-treated with 1-Methyl-3-isobutylxanthine co-treated with Indomethacin co-treated with bisphenol S] results in decreased expression of IGF2 mRNA (PMID 28628672)
- [INS protein co-treated with Dexamethasone co-treated with 1-Methyl-3-isobutylxanthine co-treated with Indomethacin] results in increased expression of IGF2 mRNA (PMID 28628672)
- [INS protein co-treated with Dexamethasone co-treated with 1-Methyl-3-isobutylxanthine co-treated with Indomethacin co-treated with bisphenol F] results in decreased expression of IGF2BP1 mRNA (PMID 28628672)
- [INS protein co-treated with Dexamethasone co-treated with 1-Methyl-3-isobutylxanthine co-treated with Indomethacin co-treated with bisphenol S] results in decreased expression of IGF2BP1 mRNA (PMID 28628672)
- [INS protein co-treated with Dexamethasone co-treated with 1-Methyl-3-isobutylxanthine co-treated with Indomethacin co-treated with bisphenol A] results in decreased expression of IGF2BP3 mRNA (PMID 28628672)
- [INS protein co-treated with Dexamethasone co-treated with 1-Methyl-3-isobutylxanthine co-treated with Indomethacin co-treated with bisphenol F] results in decreased expression of IGF2BP3 mRNA (PMID 28628672)
- [INS protein co-treated with Dexamethasone co-treated with 1-Methyl-3-isobutylxanthine co-treated with Indomethacin co-treated with bisphenol S] results in decreased expression of IGF2BP3 mRNA (PMID 28628672)
- [INS protein co-treated with Dexamethasone co-treated with 1-Methyl-3-isobutylxanthine co-treated with Indomethacin] results in increased expression of IGFBP2 mRNA (PMID 28628672)
- [INS protein co-treated with Dexamethasone co-treated with 1-Methyl-3-isobutylxanthine co-treated with Indomethacin] results in decreased expression of IGFBP3 mRNA (PMID 28628672)
- [INS protein co-treated with Dexamethasone co-treated with 1-Methyl-3-isobutylxanthine co-treated with Indomethacin] results in increased expression of IGFBP5 mRNA (PMID 28628672)
- [INS protein co-treated with Dexamethasone co-treated with 1-Methyl-3-isobutylxanthine co-treated with Indomethacin] results in decreased expression of IGFBP6 mRNA (PMID 28628672)
- [INS protein co-treated with Dexamethasone co-treated with 1-Methyl-3-isobutylxanthine co-treated with Indomethacin co-treated with bisphenol A] results in decreased expression of IGIP mRNA (PMID 28628672)
- [INS protein co-treated with Dexamethasone co-treated with 1-Methyl-3-isobutylxanthine co-treated with Indomethacin co-treated with bisphenol F] results in decreased expression of IGIP mRNA (PMID 28628672)
- [INS protein co-treated with Dexamethasone co-treated with 1-Methyl-3-isobutylxanthine co-treated with Indomethacin co-treated with bisphenol S] results in decreased expression of IGIP mRNA (PMID 28628672)
- [INS protein co-treated with Dexamethasone co-treated with 1-Methyl-3-isobutylxanthine co-treated with Indomethacin co-treated with bisphenol A] results in decreased expression of IGLL3P mRNA (PMID 28628672)
- [INS protein co-treated with Dexamethasone co-treated with 1-Methyl-3-isobutylxanthine co-treated with Indomethacin co-treated with bisphenol F] results in decreased expression of IGLL3P mRNA (PMID 28628672)
- [INS protein co-treated with Dexamethasone co-treated with 1-Methyl-3-isobutylxanthine co-treated with Indomethacin co-treated with bisphenol S] results in decreased expression of IGLL3P mRNA (PMID 28628672)
- [INS protein co-treated with Dexamethasone co-treated with 1-Methyl-3-isobutylxanthine co-treated with Indomethacin co-treated with bisphenol A] results in increased expression of IGSF10 mRNA (PMID 28628672)
- [INS protein co-treated with Dexamethasone co-treated with 1-Methyl-3-isobutylxanthine co-treated with Indomethacin co-treated with bisphenol A] results in increased expression of IK mRNA (PMID 28628672)
- [INS protein co-treated with Dexamethasone co-treated with 1-Methyl-3-isobutylxanthine co-treated with Indomethacin co-treated with bisphenol F] results in increased expression of IK mRNA (PMID 28628672)
- [Rosiglitazone co-treated with TF protein co-treated with INS protein co-treated with Dexamethasone co-treated with 1-Methyl-3-isobutylxanthine co-treated with Hydrocortisone co-treated with Triiodothyronine] results in decreased expression of IL10 mRNA (PMID 33476690)
- Rosmarinic Acid inhibits the reaction [[Rosiglitazone co-treated with TF protein co-treated with INS protein co-treated with Dexamethasone co-treated with 1-Methyl-3-isobutylxanthine co-treated with Hydrocortisone co-treated with Triiodothyronine] results in decreased expression of IL10 mRNA] (PMID 33476690)
- [INS protein co-treated with Dexamethasone co-treated with 1-Methyl-3-isobutylxanthine co-treated with Indomethacin co-treated with bisphenol A] results in increased expression of IL10RB mRNA (PMID 28628672)
- [INS protein co-treated with Dexamethasone co-treated with 1-Methyl-3-isobutylxanthine co-treated with Indomethacin co-treated with bisphenol A] results in increased expression of IL11RA mRNA (PMID 28628672)
- [INS protein co-treated with Dexamethasone co-treated with 1-Methyl-3-isobutylxanthine co-treated with Indomethacin co-treated with bisphenol A] results in decreased expression of IL13RA2 mRNA (PMID 28628672)
- [INS protein co-treated with Dexamethasone co-treated with 1-Methyl-3-isobutylxanthine co-treated with Indomethacin] results in decreased expression of IL13RA2 mRNA (PMID 28628672)
- [Rosiglitazone co-treated with TF protein co-treated with INS protein co-treated with Dexamethasone co-treated with 1-Methyl-3-isobutylxanthine co-treated with Hydrocortisone co-treated with Triiodothyronine] results in decreased expression of IL17A mRNA (PMID 33476690)
- Rosmarinic Acid inhibits the reaction [[Rosiglitazone co-treated with TF protein co-treated with INS protein co-treated with Dexamethasone co-treated with 1-Methyl-3-isobutylxanthine co-treated with Hydrocortisone co-treated with Triiodothyronine] results in decreased expression of IL17A mRNA] (PMID 33476690)
- [INS protein co-treated with Dexamethasone co-treated with 1-Methyl-3-isobutylxanthine co-treated with Indomethacin co-treated with bisphenol A] results in increased expression of IL17RC mRNA (PMID 28628672)
- [INS protein co-treated with Dexamethasone co-treated with 1-Methyl-3-isobutylxanthine co-treated with Indomethacin co-treated with bisphenol S] results in increased expression of IL1B mRNA (PMID 28628672)
- [Rosiglitazone co-treated with TF protein co-treated with INS protein co-treated with Dexamethasone co-treated with 1-Methyl-3-isobutylxanthine co-treated with Hydrocortisone co-treated with Triiodothyronine] results in increased expression of IL1B mRNA (PMID 33476690)
- Rosmarinic Acid inhibits the reaction [[Rosiglitazone co-treated with TF protein co-treated with INS protein co-treated with Dexamethasone co-treated with 1-Methyl-3-isobutylxanthine co-treated with Hydrocortisone co-treated with Triiodothyronine] results in increased expression of IL1B mRNA] (PMID 33476690)
- [INS protein co-treated with Dexamethasone co-treated with 1-Methyl-3-isobutylxanthine co-treated with Indomethacin co-treated with bisphenol F] results in increased expression of IL1R1 mRNA (PMID 28628672)
- [INS protein co-treated with Dexamethasone co-treated with 1-Methyl-3-isobutylxanthine co-treated with Indomethacin co-treated with bisphenol F] results in increased expression of IL1RAP mRNA (PMID 28628672)
- [INS protein co-treated with Dexamethasone co-treated with 1-Methyl-3-isobutylxanthine co-treated with Indomethacin co-treated with bisphenol S] results in increased expression of IL1RAP mRNA (PMID 28628672)
- [INS protein co-treated with Dexamethasone co-treated with 1-Methyl-3-isobutylxanthine co-treated with Indomethacin] results in increased expression of IL1RL1 mRNA (PMID 28628672)
- [Dexamethasone co-treated with 8-Bromo Cyclic Adenosine Monophosphate co-treated with 1-Methyl-3-isobutylxanthine] results in decreased expression of IL32 mRNA (PMID 16997883)
- 1-Methyl-3-isobutylxanthine inhibits the reaction [Itraconazole results in decreased expression of IL4 mRNA] (PMID 11886533)
- 1-Methyl-3-isobutylxanthine inhibits the reaction [Itraconazole results in decreased secretion of IL4 protein] (PMID 11886533)
- 1-Methyl-3-isobutylxanthine inhibits the reaction [Ketoconazole results in decreased expression of IL4 mRNA] (PMID 11886533)
- 1-Methyl-3-isobutylxanthine inhibits the reaction [Ketoconazole results in decreased secretion of IL4 protein] (PMID 11886533)
- 1-Methyl-3-isobutylxanthine inhibits the reaction [Miconazole results in decreased expression of IL4 mRNA] (PMID 11886533)
- 1-Methyl-3-isobutylxanthine inhibits the reaction [Miconazole results in decreased secretion of IL4 protein] (PMID 11886533)
- 1-Methyl-3-isobutylxanthine inhibits the reaction [Terbinafine results in decreased expression of IL4 mRNA] (PMID 11886533)
- 1-Methyl-3-isobutylxanthine inhibits the reaction [Terbinafine results in decreased secretion of IL4 protein] (PMID 11886533)
- 1-Methyl-3-isobutylxanthine inhibits the reaction [Tolnaftate results in decreased expression of IL4 mRNA] (PMID 11886533)
- 1-Methyl-3-isobutylxanthine inhibits the reaction [Tolnaftate results in decreased secretion of IL4 protein] (PMID 11886533)
- 1-Methyl-3-isobutylxanthine inhibits the reaction [Itraconazole results in decreased expression of IL5 mRNA] (PMID 11886533)
- 1-Methyl-3-isobutylxanthine inhibits the reaction [Itraconazole results in decreased secretion of IL5 protein] (PMID 11886533)
- 1-Methyl-3-isobutylxanthine inhibits the reaction [Ketoconazole results in decreased expression of IL5 mRNA] (PMID 11886533)
- 1-Methyl-3-isobutylxanthine inhibits the reaction [Ketoconazole results in decreased secretion of IL5 protein] (PMID 11886533)
- 1-Methyl-3-isobutylxanthine inhibits the reaction [Miconazole results in decreased expression of IL5 mRNA] (PMID 11886533)
- 1-Methyl-3-isobutylxanthine inhibits the reaction [Miconazole results in decreased secretion of IL5 protein] (PMID 11886533)
- 1-Methyl-3-isobutylxanthine inhibits the reaction [Terbinafine results in decreased expression of IL5 mRNA] (PMID 11886533)
- 1-Methyl-3-isobutylxanthine inhibits the reaction [Terbinafine results in decreased secretion of IL5 protein] (PMID 11886533)
- 1-Methyl-3-isobutylxanthine inhibits the reaction [Tolnaftate results in decreased expression of IL5 mRNA] (PMID 11886533)
- 1-Methyl-3-isobutylxanthine inhibits the reaction [Tolnaftate results in decreased secretion of IL5 protein] (PMID 11886533)
- 1-Methyl-3-isobutylxanthine promotes the reaction [Albuterol inhibits the reaction [IL5 protein results in increased abundance of Superoxides]] (PMID 16238794)
- [Dexamethasone co-treated with 8-Bromo Cyclic Adenosine Monophosphate co-treated with 1-Methyl-3-isobutylxanthine] results in decreased expression of IL6 mRNA (PMID 16997883)
- [INS protein co-treated with Dexamethasone co-treated with 1-Methyl-3-isobutylxanthine co-treated with Indomethacin] results in decreased expression of IL6 mRNA (PMID 28628672)
- [INS protein co-treated with Dexamethasone co-treated with 1-Methyl-3-isobutylxanthine co-treated with Indomethacin co-treated with bisphenol A] results in decreased expression of ILDR1 mRNA (PMID 28628672)
- [INS protein co-treated with Dexamethasone co-treated with 1-Methyl-3-isobutylxanthine co-treated with Indomethacin co-treated with bisphenol S] results in decreased expression of ILDR1 mRNA (PMID 28628672)
- [INS protein co-treated with Dexamethasone co-treated with 1-Methyl-3-isobutylxanthine co-treated with Indomethacin co-treated with bisphenol F] results in decreased expression of ILF3 mRNA (PMID 28628672)
- [INS protein co-treated with Dexamethasone co-treated with 1-Methyl-3-isobutylxanthine co-treated with Indomethacin co-treated with bisphenol S] results in decreased expression of ILF3 mRNA (PMID 28628672)
- [INS protein co-treated with Dexamethasone co-treated with 1-Methyl-3-isobutylxanthine co-treated with Indomethacin co-treated with bisphenol F] results in increased expression of ILK mRNA (PMID 28628672)
- [INS protein co-treated with Dexamethasone co-treated with 1-Methyl-3-isobutylxanthine co-treated with Indomethacin co-treated with bisphenol F] results in decreased expression of IMMT mRNA (PMID 28628672)
- [INS protein co-treated with Dexamethasone co-treated with 1-Methyl-3-isobutylxanthine co-treated with Indomethacin co-treated with bisphenol S] results in decreased expression of IMPDH1 mRNA (PMID 28628672)
- [INS protein co-treated with Dexamethasone co-treated with 1-Methyl-3-isobutylxanthine co-treated with Indomethacin co-treated with bisphenol F] results in increased expression of INA mRNA (PMID 28628672)
- [INS protein co-treated with Dexamethasone co-treated with 1-Methyl-3-isobutylxanthine co-treated with Indomethacin co-treated with bisphenol A] results in decreased expression of INF2 mRNA (PMID 28628672)
- [INS protein co-treated with Dexamethasone co-treated with 1-Methyl-3-isobutylxanthine co-treated with Indomethacin co-treated with bisphenol F] results in decreased expression of INF2 mRNA (PMID 28628672)
- [INS protein co-treated with Dexamethasone co-treated with 1-Methyl-3-isobutylxanthine co-treated with Indomethacin co-treated with bisphenol F] results in increased expression of INF2 mRNA (PMID 28628672)
- [INS protein co-treated with Dexamethasone co-treated with 1-Methyl-3-isobutylxanthine co-treated with Indomethacin co-treated with bisphenol S] results in decreased expression of INF2 mRNA (PMID 28628672)
- [INS protein co-treated with Dexamethasone co-treated with 1-Methyl-3-isobutylxanthine co-treated with Indomethacin co-treated with bisphenol A] results in increased expression of ING2 mRNA (PMID 28628672)
- [INS protein co-treated with Dexamethasone co-treated with 1-Methyl-3-isobutylxanthine co-treated with Indomethacin co-treated with bisphenol A] results in decreased expression of ING5 mRNA (PMID 28628672)
- [INS protein co-treated with Dexamethasone co-treated with 1-Methyl-3-isobutylxanthine co-treated with Indomethacin co-treated with bisphenol S] results in decreased expression of ING5 mRNA (PMID 28628672)
- [INS protein co-treated with Dexamethasone co-treated with 1-Methyl-3-isobutylxanthine co-treated with Indomethacin] results in decreased expression of INHBA mRNA (PMID 28628672)
- [INS protein co-treated with Dexamethasone co-treated with 1-Methyl-3-isobutylxanthine co-treated with Indomethacin co-treated with bisphenol A] results in increased expression of INHBB mRNA (PMID 28628672)
- [INS protein co-treated with Dexamethasone co-treated with 1-Methyl-3-isobutylxanthine co-treated with Indomethacin co-treated with bisphenol F] results in increased expression of INHBB mRNA (PMID 28628672)
- [INS protein co-treated with Dexamethasone co-treated with 1-Methyl-3-isobutylxanthine co-treated with Indomethacin co-treated with bisphenol S] results in increased expression of INHBB mRNA (PMID 28628672)
- [INS protein co-treated with Dexamethasone co-treated with 1-Methyl-3-isobutylxanthine co-treated with Indomethacin] results in increased expression of INHBB mRNA (PMID 28628672)
- [INS protein co-treated with Dexamethasone co-treated with 1-Methyl-3-isobutylxanthine co-treated with Indomethacin co-treated with bisphenol A] results in decreased expression of INHBC mRNA (PMID 28628672)
- [INS protein co-treated with Dexamethasone co-treated with 1-Methyl-3-isobutylxanthine co-treated with Indomethacin co-treated with bisphenol F] results in decreased expression of INO80 mRNA (PMID 28628672)
- [INS protein co-treated with Dexamethasone co-treated with 1-Methyl-3-isobutylxanthine co-treated with Indomethacin co-treated with bisphenol A] results in increased expression of INO80C mRNA (PMID 28628672)
- [INS protein co-treated with Dexamethasone co-treated with 1-Methyl-3-isobutylxanthine co-treated with Indomethacin co-treated with bisphenol F] results in decreased expression of INPPL1 mRNA (PMID 28628672)
- [1-Methyl-3-isobutylxanthine co-treated with Dexamethasone co-treated with INS protein] inhibits the reaction [TGFB1 protein results in decreased expression of SIRT1 protein] (PMID 26435214)
- [1-Methyl-3-isobutylxanthine co-treated with Dexamethasone co-treated with INS protein] inhibits the reaction [TGFB1 protein results in increased expression of NLRC5 mRNA] (PMID 26806094)
- [1-Methyl-3-isobutylxanthine co-treated with Dexamethasone co-treated with INS protein] inhibits the reaction [TGFB1 protein results in increased expression of NLRC5 protein] (PMID 26806094)
- [1-Methyl-3-isobutylxanthine co-treated with Dexamethasone co-treated with INS protein] inhibits the reaction [TGFB1 protein results in increased phosphorylation of NFKBIA protein] (PMID 26806094)
- [1-Methyl-3-isobutylxanthine co-treated with Dexamethasone co-treated with INS protein] inhibits the reaction [TGFB1 protein results in increased phosphorylation of RELA protein] (PMID 26806094)
- [1-Methyl-3-isobutylxanthine co-treated with Dexamethasone co-treated with INS protein] results in increased expression of LEP mRNA (PMID 26200599)
- [1-Methyl-3-isobutylxanthine co-treated with Dexamethasone co-treated with INS protein] results in increased expression of SLC2A4 mRNA (PMID 26200599)
- [1-Methyl-3-isobutylxanthine co-treated with Dexamethasone co-treated with INS protein] results in increased expression of SREBF1 mRNA (PMID 26200599)
- [1-Methyl-3-isobutylxanthine co-treated with INS protein co-treated with bis(2-ethylhexyl) 2,3,4,5-tetrabromophthalate] results in increased expression of LPL mRNA (PMID 28437481)
- [1-Methyl-3-isobutylxanthine co-treated with INS protein co-treated with Dexamethasone] results in increased expression of LPL protein (PMID 28437481)
- [1-Methyl-3-isobutylxanthine co-treated with INS protein co-treated with Dexamethasone] results in increased expression of PLIN1 protein (PMID 28437481)
- [1-Methyl-3-isobutylxanthine co-treated with INS protein co-treated with Firemaster 550] results in increased expression of LPL mRNA (PMID 28437481)
- [1-Methyl-3-isobutylxanthine co-treated with INS protein co-treated with Firemaster 550] results in increased expression of LPL protein (PMID 28437481)
- [1-Methyl-3-isobutylxanthine co-treated with INS protein co-treated with Firemaster 550] results in increased expression of PLIN1 mRNA (PMID 28437481)
- [1-Methyl-3-isobutylxanthine co-treated with INS protein co-treated with Firemaster 550] results in increased expression of PLIN1 protein (PMID 28437481)
- [1-Methyl-3-isobutylxanthine co-treated with INS protein co-treated with Firemaster 550] results in increased expression of PPARG mRNA (PMID 28437481)
- [1-Methyl-3-isobutylxanthine co-treated with INS protein co-treated with triphenyl phosphate analog] results in increased expression of LPL mRNA (PMID 28437481)
- [1-Methyl-3-isobutylxanthine co-treated with INS protein co-treated with triphenyl phosphate analog] results in increased expression of LPL protein (PMID 28437481)
- [1-Methyl-3-isobutylxanthine co-treated with INS protein co-treated with triphenyl phosphate analog] results in increased expression of PLIN1 mRNA (PMID 28437481)
- [1-Methyl-3-isobutylxanthine co-treated with INS protein co-treated with triphenyl phosphate analog] results in increased expression of PLIN1 protein (PMID 28437481)
- [1-Methyl-3-isobutylxanthine co-treated with INS protein co-treated with triphenyl phosphate analog] results in increased expression of PPARG mRNA (PMID 28437481)
- [1-Methyl-3-isobutylxanthine co-treated with INS protein co-treated with triphenyl phosphate] results in increased expression of LPL mRNA (PMID 28437481)
- [1-Methyl-3-isobutylxanthine co-treated with INS protein co-treated with triphenyl phosphate] results in increased expression of LPL protein (PMID 28437481)
- [1-Methyl-3-isobutylxanthine co-treated with INS protein co-treated with triphenyl phosphate] results in increased expression of PLIN1 mRNA (PMID 28437481)
- [1-Methyl-3-isobutylxanthine co-treated with INS protein co-treated with triphenyl phosphate] results in increased expression of PLIN1 protein (PMID 28437481)
- [1-Methyl-3-isobutylxanthine co-treated with INS protein co-treated with triphenyl phosphate] results in increased expression of PPARG mRNA (PMID 28437481)
- [1-Methyl-3-isobutylxanthine co-treated with INS protein co-treated with Troglitazone] results in increased expression of LPL protein (PMID 28437481)
- [1-Methyl-3-isobutylxanthine co-treated with INS protein co-treated with Troglitazone] results in increased expression of PLIN1 protein (PMID 28437481)
- [1-Methyl-3-isobutylxanthine co-treated with Troglitazone co-treated with INS protein] results in increased expression of LPL mRNA (PMID 27003841)
- [1-Methyl-3-isobutylxanthine co-treated with Troglitazone co-treated with INS protein] results in increased expression of PLIN1 mRNA (PMID 27003841)
- [1-Methyl-3-isobutylxanthine co-treated with Troglitazone co-treated with INS protein] results in increased expression of PPARG mRNA (PMID 27003841)
- [1-Methyl-3-isobutylxanthine co-treated with Troglitazone co-treated with INS protein] results in increased expression of SREBF1 mRNA (PMID 27003841)
- 1-Methyl-3-isobutylxanthine promotes the reaction [Glucose results in increased secretion of INS protein] (PMID 35457000)
- [avobenzone co-treated with Dexamethasone co-treated with 1-Methyl-3-isobutylxanthine co-treated with INS protein] results in increased expression of PPARA mRNA (PMID 31016361)
- avobenzone promotes the reaction [[Dexamethasone co-treated with 1-Methyl-3-isobutylxanthine co-treated with INS protein] results in decreased expression of TNFRSF11B mRNA] (PMID 31016361)
